hsa-miR-542-3p
Mus musculus, miRTarBase

Content: experimentally tested microRNA to target interactions; genes are those of the organism named

Weak evidence from HITS-CLIP聽, PMID 24038734 (3):
Ing5, Plcg2, Rab1a
